L20_leader regulon
Macrococcus caseolyticus JCSC5402, RegPrecise 3

Biological process: Ribosome biogenesis
Regulator family: RF00558
Regulog: L20_leader - Staphylococcaceae
Regulator type: RNA regulatory element
Size: 3 genes in 1 operons
Method: comparative genomics reconstruction; positions are relative to the first gene's start codon

Regulated operons:
- infC-rpmI-rplT. Element: AACGGACAAGTAGAA... at -144 (score 69.6). Genes: infC (MCCL_1345): Translation initiation factor 3; rpmI (MCCL_1344): LSU ribosomal protein L35p; rplT (MCCL_1343): LSU ribosomal protein L20p.
